# 3alpha,7alpha,26-Trihydroxy-5beta-cholestane <=> 3alpha,7alpha-Dihydroxy-5beta-cholestan-26-al
KEGG reaction R08758

## Equation
3alpha,7alpha,26-Trihydroxy-5beta-cholestane <=> 3alpha,7alpha-Dihydroxy-5beta-cholestan-26-al

## Compounds
- 3alpha,7alpha,26-Trihydroxy-5beta-cholestane (C05444, C27H48O3)
- 3alpha,7alpha-Dihydroxy-5beta-cholestan-26-al (C05445, C27H46O3)

## Substrate-product pairs
- 3alpha,7alpha,26-Trihydroxy-5beta-cholestane / 3alpha,7alpha-Dihydroxy-5beta-cholestan-26-al (RC00099)

## Pathways
- Primary bile acid biosynthesis (map00120)
- Metabolic pathways (map01100)

## Modules
- Bile acid biosynthesis, cholesterol => cholate/chenodeoxycholate (M00104)

## Enzymes
- cholestanetriol 26-monooxygenase (EC 1.14.15.15)

## Orthologs
- cholestanetriol 26-monooxygenase (CYP27A1, K00488): human CYP27A1

## Comment
- sterol 27-hydroxylase
